MNXR166834: 2-lysophosphatidate phosphatase

Reaction: a 1-acyl-sn-glycero-3-phosphate (MNXM728506) + H2O (WATER) = a 1-acyl-sn-glycerol (MNXM733606) + phosphate (MNXM9)
Not balanced or not checked.
EC numbers: 3.1.3.106 (2-lysophosphatidate phosphatase)

The same reaction in each source database:
- MetaCyc RXNQT-4375: a 2-lysophosphatidate + H2O => a 1-acyl-sn-glycerol + phosphate
- Rhea 33155: a 1-acyl-sn-glycero-3-phosphate + H2O = a 1-acyl-sn-glycerol + phosphate
